Organism: Homo sapiens
Source: HPA subcellular, additional location

Members (51):
1. AMBP, ARCN1, ARMCX3, BARX2, BEGAIN, CDK13, COMMD9, DNAH14, DNAJB7, DOCK4, DUX4, EOMES, ERV3-1, EVI5L, FABP7, FBXO31, FEZ2, FSTL1, GAGE1, GAGE10, GAGE12B, GAGE12F, GAGE12G, GAGE12H, GAGE12J, GAGE13, GAGE2A, GAGE2E, GRK2, HDAC5, HOOK3, IPO5, MID1, MIF4GD, NADSYN1, NCOA4, PARP10, POLQ, PRTFDC1, PTGIS, RIMBP2, RIT2, SDCBP2, SHARPIN, SYDE1, TDRD3, THAP10, TMEM41A, TSNAX, UGT3A2
2. WDR41

Category: Cytosol;Golgi apparatus